EGR3
Type: protein
Organism: Homo sapiens
Identifier: Q06889
Protein name: Early growth response protein 3

Curated causal relations that act on it:
- NAB2 (NGFI-A-binding protein 2) represses the expression of EGR3 by transcriptional regulation (indirect).
  Evidence (PMID 20506119; Homo sapiens, epithelial cell): Our results suggest that in many cells of neuroectodermal and epithelial origin EGR1, EGR2, and EGR3 activate NAB2 transcription which is in turn repressed by NAB2, thus establishing a negative feedback loop.